Caption: Pathway and Regulation of ABA Biosynthesis.ABA is synthesized from a C40 precursor β-carotene via the oxidative cleavage of neoxanthin and a two-step conversion of xanthoxin to ABA via ABA-aldehyde. Environmental stress such as drought, salt and, to a lesser extent, cold stimulates the biosynthesis and accumulation of ABA by activating genes coding for ABA biosynthetic enzymes. Stress activation of ABA biosynthetic genes is probably mediated by a Ca2+-dependent phosphorelay cascade, as shown at left. In addition, ABA can feedback stimulate the expression of ABA biosynthetic genes, also likely through a Ca2+-dependent phosphoprotein cascade (, ; L. Xiong and J.K. Zhu, unpublished data). Also indicated is the breakdown of ABA to phaseic acid. AAO, ABA-aldehyde oxidase; MCSU, molybdenum cofactor sulfurase; NCED, 9-cis-epoxycarotenoid dioxygenase; ZEP, zeaxanthin epoxidase.
Paper: Cell Signaling during Cold, Drought, and Salt Stress. Liming Xiong, et al. Plant Cell. 2002;14(Suppl):s165-s183. PMC151254, Figure 5
Pathway figure: Pathway and Regulation of ABA Biosynthesis.ABA is synthesized from a C40 precursor Beta-carotene via the oxidative cleavage of neoxanthin and a two-step conversion of xanthoxin to ABA via ABA-aldehyde
